Relations of Homo sapiens TTC3P1 in Comparative Toxicogenomics Database, through Pathway Commons

TTC3P1 is affected by 4,4'-sulfonyldiphenol [PMID 31601247]; S-(1,2-dichlorovinyl)-L-cysteine [PMID 35811015]; cisplatin [PMID 27392435]; lipopolysaccharide [PMID 35811015]; sunitinib [PMID 31533062]; valproic acid [PMID 29154799].